MgsI, Oxidoreductase (MITE MITE0000327; uniprot D0U2E7, genpept ACY01394.1)

Organism: Streptomyces platensis subsp. rosaceus
Cluster: iso-migrastatin, migrastatin, dorrigocin A, dorrigocin B (MIBiG BGC0000177)
enoyl reduction of the C-16/C-17 olefin in iso-migrastatin biosynthesis

Reaction 1: reduction. MgsI is responsible for enoyl reduction of the C-16/C-17 olefin in iso-migrastatin biosynthesis
  C/C(=C\[C@H](C)C(=O)/C=C/CC1CC(=O)NC(=O)C1)[C@@H]1OC(=O)/C=C\CC/C=C/C[C@@H](O)[C@@H]1C => CC(=C[C@H](C)C(=O)CCCC1CC(=O)NC(=O)C1)[C@@H]1OC(=O)C=CCCC=CC[C@@H](O)[C@@H]1C (enoyl reduction of the C-16/C-17 olefin in iso-migrastatin biosynthesis)
  reaction SMARTS: [#6:1]1-[#6@@:32](/[#8:33])-[#6@:30](\[#6:31])-[#6@:11](\[#6:12](=[#6:14]-[#6@@:15](-[#6:17](-[#6:19]=[#6:20]-[#6:21]-[#6:22]2-[#6:29]-[#6:27](=[#8:28])-[#7:26]-[#6:24](=[#8:25])-[#6:23]-2)=[#8:18])\[#6:16])-[#6:13])-[#8:10]-[#6:8](=[#8:9])-[#6:7]=[#6:6]-[#6:5]-[#6:4]-[#6:3]=[#6:2]-1>>[#6:1]1-[#6@@:32](/[#8:33])-[#6@:30](\[#6:31])-[#6@:11](\[#6:12](=[#6:14]-[#6@@:15](-[#6:17](-[#6:19]-[#6:20]-[#6:21]-[#6:22]2-[#6:23]-[#6:24](=[#8:25])-[#7:26]-[#6:27](=[#8:28])-[#6:29]-2)=[#8:18])\[#6:16])-[#6:13])-[#8:10]-[#6:8](=[#8:9])-[#6:7]=[#6:6]-[#6:5]-[#6:4]-[#6:3]=[#6:2]-1
  evidence: Knock-out studies; doi:10.1021/ja4002635

References: doi:10.1021/ja4002635